MNXR103534: RE1701

Reaction: 4 superoxide (MNXM1107906) + 17beta-Estradiol-2,3-quinone (MNXM150261) = 17beta-estradiol-2,3-semiquinone (MNXM165550) + 3 O2 (MNXM735438) + 2 H2O (WATER)
Not balanced or not checked.
Compounds:
- superoxide (MNXM1107906; chebi:18421), O2, charge -1, SMILES [O][O-]
- 17beta-Estradiol-2,3-quinone (MNXM150261; chebi:174034), C18H22O3, charge 0, SMILES C[C@]12CC[C@H]3C4=CC(=O)C(=O)C=C4CC[C@@H]3[C@H]1CC[C@@H]2O
- 17beta-estradiol-2,3-semiquinone (MNXM165550; biggM:CE5254)
- O2 (MNXM735438; chebi:15379), O2, charge 0, SMILES O=O
- H2O (WATER; mnx:WATER), H2O, charge 0, SMILES [H]O[H]

The same reaction in each source database:
- BiGG RE1701C (RE1701): 4 H+ + 4 Superoxide anion + 17beta-estradiol-2,3-quinone = 2 H2O H2O + 3 O2 O2 + 17beta-estradiol-2,3-semiquinone
